MNXR120283: reaction in the MetaNetX namespace

Reaction: (2S)-2-Amino-8-hydroxyoctanoic acid (MNXM148305) = 2-oxooctanoate (MNXM15920)
Not balanced or not checked.
Compounds:
- (2S)-2-Amino-8-hydroxyoctanoic acid (MNXM148305; chebi:177514), C8H17NO3, charge 0, SMILES N[C@@H](CCCCCCO)C(=O)O
- 2-oxooctanoate (MNXM15920; chebi:176689), C8H13O3, charge -1, SMILES CCCCCCC(=O)C(=O)[O-]

The same reaction in each source database:
- MetaCyc RXN-16673: 2-oxooctanoate => L-2-amino-8-hydroxyoctanoate
- ModelSEED rxn46717: 2-oxooctanoate = L-2-amino-8-hydroxyoctanoate
